Pathway figure: Model of apoptotic pathways of the larval epithelium during X
Paper: Apoptosis in amphibian organs during metamorphosis. Atsuko Ishizuya-Oka, et al. Apoptosis. ;15(3):350-364. PMC3412307, F3

Caption: Model of apoptotic pathways of the larval epithelium during X. laevis intestinal remodeling. T3, some of which is converted from T4 by deiodinases D1 or D2, up-regulates apoptotic genes such as caspases directly by TR/RXR (9-cis retinoic acid receptor) (the blue/green columns shown in the nuclei, respectively), the heterodimer that mediate TH signal, or indirectly through other TH response genes in the larval epithelial cell, resulting in activation of intracellular apoptotic pathway (1). On the other hand, T3 also directly up-regulates ST3 expression in fibroblasts. ST3 protein is then secreted towards the epithelium and alters the cell-laminin interaction by cleaving laminin receptor (LR) of the epithelial cell surface. This extracellular pathway also leads to apoptosis of the larval epithelial cell (2). In addition, other MMPs such as MMP-9TH may be involved in apoptosis by altering cell-ECM interactions. These intra- and extracellular pathways are integrated to cause apoptosis at the appropriate time during metamorphosis. If the larval epithelial cell remains after the remodeling, the immunological reaction by the newly formed functional adult lymphocytes may cause deleterious effect on the metamorphosing animal. See text for details.
